fgf11a and fgf11b Drer located in nucleus and cytoplasm
GO-CAM causal activity model. Organism: Danio rerio.

Other statements:
- fgf11a (located in cytoplasm) [PMID 41052555]
- fgf11a (located in nucleus) [PMID 41052555]
- fgf11b (located in cytoplasm) [PMID 41052555]
- fgf11b (located in nucleus) [PMID 41052555]

Gene products: fgf11a, fgf11b